Reaction: H2O + O2 + Sarcosine <-> Glyoxylate + H2O2 + Methylamine (SABIO-RK)
KEGG Reaction: R05862
MetaNetX Reaction: MNXR109895
Rhea Reaction: 15166
MetaCyc Reaction: RXN-8673

Bacillus subtilis: glycine oxidase (EC 1.4.3.19), thiO (O31616). Source: Kinetic mechanisms of glycine oxidase from Bacillus subtilis (PMID 12654003).
  H2O + Sarcosine + O2 => Methylamine + H2O2 + Glyoxylate; rate law Sequential Bi Bi; recombinant; pH 8.5, 25 °C; unknown(Sarcosine) 0.00065 ± 0.0001 M s, Km(O2) 0.00042 M, concentration(unknown compound) 8e-06 M, kcat 4.15 ± 1.31 s^-1, concentration(O2) 0.000253 M, Km(Sarcosine) 0.0026 M, concentration(Sarcosine) 0.0007 to 0.0025 M, unknown(O2) 0.000102 ± 1.1e-05 M s
Bacillus subtilis: glycine oxidase (EC 1.4.3.19), thiO (O31616). Source: Glycine oxidase from Bacillus subtilis: role of histidine 244 and methionine 261 (PMID 17573175).
  H2O + O2 + Sarcosine => Methylamine + H2O2 + Glyoxylate; rate law Ternary Complex Mechanism; recombinant; pH 8.5, 25 °C; kcat/Km(Sarcosine) 860 M^-1 s^-1, kcat 0.6 ± 0.02 s^-1, concentration(O2) 0.000253 M, concentration(Sarcosine) 0 to 0.3 M, concentration(unknown compound) 1e-05 M, Km(Sarcosine) 0.0007 ± 0.0001 M
  O2 + H2O + Sarcosine => Glyoxylate + Methylamine + H2O2
  H2O + Sarcosine + O2 => H2O2 + Methylamine + Glyoxylate
  Sarcosine + O2 + H2O => Methylamine + Glyoxylate + H2O2
  O2 + H2O + Sarcosine => Methylamine + Glyoxylate + H2O2
  O2 + Sarcosine + H2O => Glyoxylate + Methylamine + H2O2
  H2O + Sarcosine + O2 => H2O2 + Glyoxylate + Methylamine